RHEA:13429: 2-C-methyl-D-erythritol 4-phosphate cytidylyltransferase (part 1 of 2)

Enzyme classification: EC 2.7.7.60, 2-C-methyl-D-erythritol 4-phosphate cytidylyltransferase
Equation: 2-C-methyl-D-erythritol 4-phosphate + CTP + H(+) = 4-CDP-2-C-methyl-D-erythritol + diphosphate
Left side:
- 2-C-methyl-D-erythritol 4-phosphate [2-C-methyl-D-erythritol 4-phosphate(2−)]: CHEBI:58262; formula C5H11O7P, charge -2; SMILES C[C@](O)(CO)[C@H](O)COP(=O)([O-])[O-]
- CTP [CTP(4−)]: CHEBI:37563; formula C9H12N3O14P3, charge -4; SMILES Nc1ccn([C@@H]2O[C@H](COP(=O)([O-])OP(=O)([O-])OP(=O)([O-])[O-])[C@@H](O)[C@H]2O)c(=O)n1
- H(+) [hydron]: CHEBI:15378; formula H, charge 1; SMILES [H+]
Right side:
- 4-CDP-2-C-methyl-D-erythritol [4-CDP-2-C-methyl-D-erythritol(2−)]: CHEBI:57823; formula C14H23N3O14P2, charge -2; SMILES C[C@](O)(CO)[C@H](O)COP(=O)([O-])OP(=O)([O-])OC[C@H]1O[C@@H](n2ccc(N)nc2=O)[C@H](O)[C@@H]1O
- diphosphate [diphosphate(3−)]: CHEBI:33019; formula HO7P2, charge -3; SMILES O=P([O-])([O-])OP(=O)([O-])O
Reaction SMILES (left to right): C[C@](O)(CO)[C@H](O)COP(=O)([O-])[O-].NC1=NC(=O)N([C@@H]2O[C@H](COP(=O)([O-])OP(=O)([O-])OP(=O)([O-])[O-])[C@@H](O)[C@H]2O)C=C1.[H+]>>C[C@](O)(CO)[C@H](O)COP(=O)([O-])OP(=O)([O-])OC[C@H]1O[C@@H](N2C=CC(N)=NC2=O)[C@H](O)[C@@H]1O.O=P([O-])([O-])OP(=O)([O-])O
Status: approved, chemically balanced.
Gene Ontology function: GO:0050518 2-C-methyl-D-erythritol 4-phosphate cytidylyltransferase activity
Cross-references: EcoCyc 2.7.7.60-RXN; MetaCyc 2.7.7.60-RXN; KEGG R05633

Enzymes curated in Swiss-Prot (455 proteins, 455 organisms):
- Arabidopsis thaliana (Mouse-ear cress): ISPD, 2-C-methyl-D-erythritol 4-phosphate cytidylyltransferase, chloroplastic (P69834; physiological direction left-to-right; experimental; PMID:10841550)
- Campylobacter jejuni subsp. jejuni serotype O:2 (strain ATCC 700819 / NCTC 11168): ispDF, Bifunctional enzyme IspD/IspF (Q9PM68; experimental; PMID:15233799)
- Acaryochloris marina (strain MBIC 11017): ispD, 2-C-methyl-D-erythritol 4-phosphate cytidylyltransferase (B0C9F6; by sequence model)
- Acidithiobacillus ferrooxidans (strain ATCC 23270 / DSM 14882 / CIP 104768 / NCIMB 8455) (Ferrobacillus ferrooxidans (strain ATCC 23270)): ispD, 2-C-methyl-D-erythritol 4-phosphate cytidylyltransferase (B7J4C0; by sequence model)
- Acidithiobacillus ferrooxidans (strain ATCC 53993 / BNL-5-31) (Leptospirillum ferrooxidans (ATCC 53993)): ispD, 2-C-methyl-D-erythritol 4-phosphate cytidylyltransferase (B5EMB5; by sequence model)
- Acidobacterium capsulatum (strain ATCC 51196 / DSM 11244 / BCRC 80197 / JCM 7670 / NBRC 15755 / NCIMB 13165 / 161): ispD, 2-C-methyl-D-erythritol 4-phosphate cytidylyltransferase (C1F763; by sequence model)
- Acinetobacter baumannii (strain ACICU): ispD, 2-C-methyl-D-erythritol 4-phosphate cytidylyltransferase (B2I2A2; by sequence model)
- Acinetobacter baumannii (strain ATCC 17978 / DSM 105126 / CIP 53.77 / LMG 1025 / NCDC KC755 / 5377): ispD, 2-C-methyl-D-erythritol 4-phosphate cytidylyltransferase (A3M5X8; by sequence model)
- Acinetobacter baumannii (strain AYE): ispD, 2-C-methyl-D-erythritol 4-phosphate cytidylyltransferase (B0V5E6; by sequence model)
- Acinetobacter baumannii (strain SDF): ispD, 2-C-methyl-D-erythritol 4-phosphate cytidylyltransferase (B0VQH8; by sequence model)
- Acinetobacter baylyi (strain ATCC 33305 / BD413 / ADP1): ispD, 2-C-methyl-D-erythritol 4-phosphate cytidylyltransferase (Q6FAU1; by sequence model)
- Actinobacillus pleuropneumoniae serotype 3 (strain JL03): ispD, 2-C-methyl-D-erythritol 4-phosphate cytidylyltransferase (B0BP82; by sequence model)
- Actinobacillus pleuropneumoniae serotype 5b (strain L20): ispD, 2-C-methyl-D-erythritol 4-phosphate cytidylyltransferase (A3N0G2; by sequence model)
- Actinobacillus pleuropneumoniae serotype 7 (strain AP76): ispD, 2-C-methyl-D-erythritol 4-phosphate cytidylyltransferase (B3H1E1; by sequence model)
- Actinobacillus succinogenes (strain ATCC 55618 / DSM 22257 / CCUG 43843 / 130Z): ispD, 2-C-methyl-D-erythritol 4-phosphate cytidylyltransferase (A6VQY1; by sequence model)
- Aeromonas hydrophila subsp. hydrophila (strain ATCC 7966 / DSM 30187 / BCRC 13018 / CCUG 14551 / JCM 1027 / KCTC 2358 / NCIMB 9240 / NCTC 8049): ispD, 2-C-methyl-D-erythritol 4-phosphate cytidylyltransferase (A0KGH5; by sequence model)
- Agrobacterium fabrum (strain C58 / ATCC 33970) (Agrobacterium tumefaciens (strain C58)): ispDF, Bifunctional enzyme IspD/IspF (Q8UFF4; by sequence model)
- Albidiferax ferrireducens (strain ATCC BAA-621 / DSM 15236 / T118) (Rhodoferax ferrireducens): ispDF, Bifunctional enzyme IspD/IspF (Q21YT7; by sequence model)
- Aliarcobacter butzleri (strain RM4018) (Arcobacter butzleri): ispDF, Bifunctional enzyme IspD/IspF (A8ER37; by sequence model)
- Aliivibrio fischeri (strain ATCC 700601 / ES114) (Vibrio fischeri): ispD, 2-C-methyl-D-erythritol 4-phosphate cytidylyltransferase (Q5E328; by sequence model)
- Aliivibrio fischeri (strain MJ11) (Vibrio fischeri): ispD, 2-C-methyl-D-erythritol 4-phosphate cytidylyltransferase (B5FAF7; by sequence model)
- Aliivibrio salmonicida (strain LFI1238) (Vibrio salmonicida (strain LFI1238)): ispD, 2-C-methyl-D-erythritol 4-phosphate cytidylyltransferase (B6EKL6; by sequence model)
- Alkaliphilus metalliredigens (strain QYMF): ispD, 2-C-methyl-D-erythritol 4-phosphate cytidylyltransferase (A6TWL0; by sequence model)
- Alkaliphilus oremlandii (strain OhILAs) (Clostridium oremlandii (strain OhILAs)): ispD, 2-C-methyl-D-erythritol 4-phosphate cytidylyltransferase (A8MLB1; by sequence model)
- Alteromonas mediterranea (strain DSM 17117 / CIP 110805 / LMG 28347 / Deep ecotype): ispD1, 2-C-methyl-D-erythritol 4-phosphate cytidylyltransferase (B4RZG5; by sequence model)
- Anaeromyxobacter dehalogenans (strain 2CP-C): ispDF, Bifunctional enzyme IspD/IspF (Q2IQG8; by sequence model)
- Anaeromyxobacter sp. (strain Fw109-5): ispDF, Bifunctional enzyme IspD/IspF (A7HDA2; by sequence model)
- Aquifex aeolicus (strain VF5): ispD, 2-C-methyl-D-erythritol 4-phosphate cytidylyltransferase (O67343)
- Aromatoleum aromaticum (strain DSM 19018 / LMG 30748 / EbN1) (Azoarcus sp. (strain EbN1)): ispD, 2-C-methyl-D-erythritol 4-phosphate cytidylyltransferase (Q5NYJ9; by sequence model)
- Azoarcus olearius: ispD, 2-C-methyl-D-erythritol 4-phosphate cytidylyltransferase (A1K644; by sequence model)
- Azobacteroides pseudotrichonymphae genomovar. CFP2: ispD, 2-C-methyl-D-erythritol 4-phosphate cytidylyltransferase (B6YQA2; by sequence model)
- Azorhizobium caulinodans (strain ATCC 43989 / DSM 5975 / JCM 20966 / LMG 6465 / NBRC 14845 / NCIMB 13405 / ORS 571): ispDF, Bifunctional enzyme IspD/IspF (A8IBL6; by sequence model)
- Bacillus anthracis: ispD, 2-C-methyl-D-erythritol 4-phosphate cytidylyltransferase (Q81VV5; by sequence model)
- Bacillus cereus (strain ATCC 10987 / NRS 248): ispD, 2-C-methyl-D-erythritol 4-phosphate cytidylyltransferase (Q73FC1; by sequence model)
- Bacillus cereus (strain ATCC 14579 / DSM 31 / CCUG 7414 / JCM 2152 / NBRC 15305 / NCIMB 9373 / NCTC 2599 / NRRL B-3711): ispD, 2-C-methyl-D-erythritol 4-phosphate cytidylyltransferase (Q81J63; by sequence model)
- Bacillus cereus (strain ZK / E33L): ispD, 2-C-methyl-D-erythritol 4-phosphate cytidylyltransferase (Q63HB4; by sequence model)
- Bacillus cytotoxicus (strain DSM 22905 / CIP 110041 / 391-98 / NVH 391-98): ispD, 2-C-methyl-D-erythritol 4-phosphate cytidylyltransferase (A7GJZ7; by sequence model)
- Bacillus licheniformis (strain ATCC 14580 / DSM 13 / JCM 2505 / CCUG 7422 / NBRC 12200 / NCIMB 9375 / NCTC 10341 / NRRL NRS-1264 / Gibson 46): ispD, 2-C-methyl-D-erythritol 4-phosphate cytidylyltransferase (Q65PD2; by sequence model)
- Bacillus mycoides (strain KBAB4) (Bacillus weihenstephanensis): ispD, 2-C-methyl-D-erythritol 4-phosphate cytidylyltransferase (A9VN98; by sequence model)
- Bacillus pumilus (strain SAFR-032): ispD, 2-C-methyl-D-erythritol 4-phosphate cytidylyltransferase (A8F958; by sequence model)
- Bacillus subtilis (strain 168): ispD, 2-C-methyl-D-erythritol 4-phosphate cytidylyltransferase (Q06755)
- Bacillus thuringiensis (strain Al Hakam): ispD, 2-C-methyl-D-erythritol 4-phosphate cytidylyltransferase (A0R8F7; by sequence model)
- Bacillus thuringiensis subsp. konkukian (strain 97-27): ispD, 2-C-methyl-D-erythritol 4-phosphate cytidylyltransferase (Q6HPT2; by sequence model)
- Bacillus velezensis (strain DSM 23117 / BGSC 10A6 / LMG 26770 / FZB42) (Bacillus amyloliquefaciens subsp. plantarum): ispD, 2-C-methyl-D-erythritol 4-phosphate cytidylyltransferase (A7Z0L2; by sequence model)
- Bacteroides fragilis (strain ATCC 25285 / DSM 2151 / CCUG 4856 / JCM 11019 / LMG 10263 / NCTC 9343 / Onslow / VPI 2553 / EN-2): ispD, 2-C-methyl-D-erythritol 4-phosphate cytidylyltransferase (Q5L917; by sequence model)
- Bacteroides fragilis (strain YCH46): ispD, 2-C-methyl-D-erythritol 4-phosphate cytidylyltransferase (Q64P77; by sequence model)
- Bacteroides thetaiotaomicron (strain ATCC 29148 / DSM 2079 / JCM 5827 / CCUG 10774 / NCTC 10582 / VPI-5482 / E50): ispD, 2-C-methyl-D-erythritol 4-phosphate cytidylyltransferase (Q8A0U8; by sequence model)
- Bartonella bacilliformis (strain ATCC 35685 / KC583 / Herrer 020/F12,63): ispDF, Bifunctional enzyme IspD/IspF (A1USA2; by sequence model)
- Bartonella henselae (strain ATCC 49882 / DSM 28221 / CCUG 30454 / Houston 1) (Rochalimaea henselae): ispDF, Bifunctional enzyme IspD/IspF (Q6G3Z8; by sequence model)
- Bartonella quintana (strain Toulouse) (Rochalimaea quintana): ispDF, Bifunctional enzyme IspD/IspF (Q6G164; by sequence model)
- Bartonella tribocorum (strain DSM 28219 / CCUG 45778 / CIP 105476 / IBS 506): ispDF, Bifunctional enzyme IspD/IspF (A9IS87; by sequence model)
- Baumannia cicadellinicola subsp. Homalodisca coagulata: ispD, 2-C-methyl-D-erythritol 4-phosphate cytidylyltransferase (Q1LTP8; by sequence model)
- Bifidobacterium longum (strain DJO10A): ispD, 2-C-methyl-D-erythritol 4-phosphate cytidylyltransferase (B3DTQ9; by sequence model)
- Bifidobacterium longum (strain NCC 2705): ispD, 2-C-methyl-D-erythritol 4-phosphate cytidylyltransferase (Q8G7E2; by sequence model)
- Bifidobacterium longum subsp. infantis (strain ATCC 15697 / DSM 20088 / JCM 1222 / NCTC 11817 / S12): ispD, 2-C-methyl-D-erythritol 4-phosphate cytidylyltransferase (B7GMX1; by sequence model)
- Blochmanniella pennsylvanica (strain BPEN): ispD, 2-C-methyl-D-erythritol 4-phosphate cytidylyltransferase (Q494E8; by sequence model)
- Bordetella bronchiseptica (strain ATCC BAA-588 / NCTC 13252 / RB50) (Alcaligenes bronchisepticus): ispD, 2-C-methyl-D-erythritol 4-phosphate cytidylyltransferase (Q7WCW3; by sequence model)
- Bordetella parapertussis (strain 12822 / ATCC BAA-587 / NCTC 13253): ispD, 2-C-methyl-D-erythritol 4-phosphate cytidylyltransferase (Q7W5C9; by sequence model)
- Bordetella pertussis (strain Tohama I / ATCC BAA-589 / NCTC 13251): ispD, 2-C-methyl-D-erythritol 4-phosphate cytidylyltransferase (Q7VZN2; by sequence model)
- Bordetella petrii (strain ATCC BAA-461 / DSM 12804 / CCUG 43448 / CIP 107267 / Se-1111R): ispD, 2-C-methyl-D-erythritol 4-phosphate cytidylyltransferase (A9II44; by sequence model)
- Bradyrhizobium diazoefficiens (strain JCM 10833 / BCRC 13528 / IAM 13628 / NBRC 14792 / USDA 110): ispDF, Bifunctional enzyme IspD/IspF (Q89LQ8; by sequence model)
- Bradyrhizobium sp. (strain BTAi1 / ATCC BAA-1182): ispDF, Bifunctional enzyme IspD/IspF (A5EIY9; by sequence model)
- Bradyrhizobium sp. (strain ORS 278): ispDF, Bifunctional enzyme IspD/IspF (A4YUQ7; by sequence model)
- Brucella abortus (strain 2308): ispDF, Bifunctional enzyme IspD/IspF (Q2YPW1; by sequence model)
- Brucella abortus biovar 1 (strain 9-941): ispDF, Bifunctional enzyme IspD/IspF (Q57D18; by sequence model)
- Brucella anthropi (strain ATCC 49188 / DSM 6882 / CCUG 24695 / JCM 21032 / LMG 3331 / NBRC 15819 / NCTC 12168 / Alc 37) (Ochrobactrum anthropi): ispDF, Bifunctional enzyme IspD/IspF (A6X0N1; by sequence model)
- Brucella melitensis biotype 1 (strain ATCC 23456 / CCUG 17765 / NCTC 10094 / 16M): ispDF, Bifunctional enzyme IspD/IspF (Q8YHD8; by sequence model)
- Brucella ovis (strain ATCC 25840 / 63/290 / NCTC 10512): ispDF, Bifunctional enzyme IspD/IspF (A5VQP4; by sequence model)
- Brucella suis biovar 1 (strain 1330): ispDF, Bifunctional enzyme IspD/IspF (Q8G0H4; by sequence model)
- Buchnera aphidicola subsp. Acyrthosiphon pisum (strain APS) (Acyrthosiphon pisum symbiotic bacterium): ispD, 2-C-methyl-D-erythritol 4-phosphate cytidylyltransferase (P57495)
- Buchnera aphidicola subsp. Schizaphis graminum (strain Sg): ispD, 2-C-methyl-D-erythritol 4-phosphate cytidylyltransferase (Q8K9D6; by sequence model)
- Burkholderia ambifaria (strain ATCC BAA-244 / DSM 16087 / CCUG 44356 / LMG 19182 / AMMD) (Burkholderia cepacia (strain AMMD)): ispD, 2-C-methyl-D-erythritol 4-phosphate cytidylyltransferase (Q0BED6; by sequence model)
- Burkholderia cenocepacia (strain ATCC BAA-245 / DSM 16553 / LMG 16656 / NCTC 13227 / J2315 / CF5610) (Burkholderia cepacia (strain J2315)): ispD, 2-C-methyl-D-erythritol 4-phosphate cytidylyltransferase (B4EC23; by sequence model)
- Burkholderia cenocepacia (strain HI2424): ispD, 2-C-methyl-D-erythritol 4-phosphate cytidylyltransferase (A0K867; by sequence model)
- Burkholderia lata (strain ATCC 17760 / DSM 23089 / LMG 22485 / NCIMB 9086 / R18194 / 383): ispD, 2-C-methyl-D-erythritol 4-phosphate cytidylyltransferase (Q39FB8; by sequence model)
- Burkholderia mallei (strain ATCC 23344): ispD, 2-C-methyl-D-erythritol 4-phosphate cytidylyltransferase (Q62JI5; by sequence model)
- Burkholderia mallei (strain NCTC 10229): ispD, 2-C-methyl-D-erythritol 4-phosphate cytidylyltransferase (A2SBD6; by sequence model)
- Burkholderia mallei (strain NCTC 10247): ispD, 2-C-methyl-D-erythritol 4-phosphate cytidylyltransferase (A3MKM4; by sequence model)
- Burkholderia mallei (strain SAVP1): ispD, 2-C-methyl-D-erythritol 4-phosphate cytidylyltransferase (A1V500; by sequence model)
- Burkholderia multivorans (strain ATCC 17616 / 249): ispD, 2-C-methyl-D-erythritol 4-phosphate cytidylyltransferase (A9AIT5; by sequence model)
- Burkholderia orbicola (strain AU 1054): ispD, 2-C-methyl-D-erythritol 4-phosphate cytidylyltransferase (Q1BHA5; by sequence model)
- Burkholderia pseudomallei (strain 1106a): ispD, 2-C-methyl-D-erythritol 4-phosphate cytidylyltransferase (A3NWE0; by sequence model)
- Burkholderia pseudomallei (strain 1710b): ispD, 2-C-methyl-D-erythritol 4-phosphate cytidylyltransferase (Q3JR99; by sequence model)
- Burkholderia pseudomallei (strain 668): ispD, 2-C-methyl-D-erythritol 4-phosphate cytidylyltransferase (A3NAL9; by sequence model)
- Burkholderia pseudomallei (strain K96243): ispD, 2-C-methyl-D-erythritol 4-phosphate cytidylyltransferase (Q63T70; by sequence model)
- Burkholderia thailandensis (strain ATCC 700388 / DSM 13276 / CCUG 48851 / CIP 106301 / E264): ispD, 2-C-methyl-D-erythritol 4-phosphate cytidylyltransferase (Q2SWT6; by sequence model)
- Burkholderia vietnamiensis (strain G4 / LMG 22486) (Burkholderia cepacia (strain R1808)): ispD, 2-C-methyl-D-erythritol 4-phosphate cytidylyltransferase (A4JF20; by sequence model)
- Caldanaerobacter subterraneus subsp. tengcongensis (strain DSM 15242 / JCM 11007 / NBRC 100824 / MB4) (Thermoanaerobacter tengcongensis): ispD, 2-C-methyl-D-erythritol 4-phosphate cytidylyltransferase (Q8R7S6; by sequence model)
- Caldicellulosiruptor bescii (strain ATCC BAA-1888 / DSM 6725 / KCTC 15123 / Z-1320) (Anaerocellum thermophilum): ispD, 2-C-methyl-D-erythritol 4-phosphate cytidylyltransferase (B9MJW2; by sequence model)
- Caldicellulosiruptor saccharolyticus (strain ATCC 43494 / DSM 8903 / Tp8T 6331): ispD, 2-C-methyl-D-erythritol 4-phosphate cytidylyltransferase (A4XLJ3; by sequence model)
- Campylobacter concisus (strain 13826): ispDF, Bifunctional enzyme IspD/IspF (A7ZCQ2; by sequence model)
- Campylobacter curvus (strain 525.92): ispDF, Bifunctional enzyme IspD/IspF (A7GZI1; by sequence model)
- Campylobacter fetus subsp. fetus (strain 82-40): ispDF, Bifunctional enzyme IspD/IspF (A0RN28; by sequence model)
- Campylobacter hominis (strain ATCC BAA-381 / DSM 21671 / CCUG 45161 / LMG 19568 / NCTC 13146 / CH001A): ispDF, Bifunctional enzyme IspD/IspF (A7I1V2; by sequence model)
- Campylobacter jejuni (strain RM1221): ispDF, Bifunctional enzyme IspD/IspF (Q5HSI4; by sequence model)
- Campylobacter jejuni subsp. doylei (strain ATCC BAA-1458 / RM4099 / 269.97): ispDF, Bifunctional enzyme IspD/IspF (A7H5V8; by sequence model)
- Campylobacter jejuni subsp. jejuni serotype O:23/36 (strain 81-176): ispDF, Bifunctional enzyme IspD/IspF (A1W1K9; by sequence model)
- Campylobacter jejuni subsp. jejuni serotype O:6 (strain 81116 / NCTC 11828): ispDF, Bifunctional enzyme IspD/IspF (A8FNR8; by sequence model)
- Campylobacter lari (strain RM2100 / D67 / ATCC BAA-1060): ispDF, Bifunctional enzyme IspD/IspF (B9KEX3; by sequence model)
- Carboxydothermus hydrogenoformans (strain ATCC BAA-161 / DSM 6008 / Z-2901): ispD, 2-C-methyl-D-erythritol 4-phosphate cytidylyltransferase (Q3A9N7; by sequence model)
- Caulobacter vibrioides (strain ATCC 19089 / CIP 103742 / CB 15) (Caulobacter crescentus): ispDF, Bifunctional enzyme IspD/IspF (Q9A7I5; by sequence model)
- Caulobacter vibrioides (strain NA1000 / CB15N) (Caulobacter crescentus): ispDF, Bifunctional enzyme IspD/IspF (B8GW85; by sequence model)
- Cereibacter sphaeroides (strain ATCC 17023 / DSM 158 / JCM 6121 / CCUG 31486 / LMG 2827 / NBRC 12203 / NCIMB 8253 / ATH 2.4.1.) (Rhodobacter sphaeroides): ispD, 2-C-methyl-D-erythritol 4-phosphate cytidylyltransferase (Q3J2K9; by sequence model)
- Cereibacter sphaeroides (strain ATCC 17025 / ATH 2.4.3) (Rhodobacter sphaeroides): ispD, 2-C-methyl-D-erythritol 4-phosphate cytidylyltransferase (A4WSL5; by sequence model)
- Cereibacter sphaeroides (strain ATCC 17029 / ATH 2.4.9) (Rhodobacter sphaeroides): ispD, 2-C-methyl-D-erythritol 4-phosphate cytidylyltransferase (A3PJQ3; by sequence model)
- Cereibacter sphaeroides (strain KD131 / KCTC 12085) (Rhodobacter sphaeroides): ispD, 2-C-methyl-D-erythritol 4-phosphate cytidylyltransferase (B9KSH8; by sequence model)
- Chelativorans sp. (strain BNC1): ispDF, Bifunctional enzyme IspD/IspF (Q11HV9; by sequence model)
- Chlamydia abortus (strain DSM 27085 / S26/3) (Chlamydophila abortus): ispD, 2-C-methyl-D-erythritol 4-phosphate cytidylyltransferase (Q5L6V2; by sequence model)
- Chlamydia caviae (strain ATCC VR-813 / DSM 19441 / 03DC25 / GPIC) (Chlamydophila caviae): ispD, 2-C-methyl-D-erythritol 4-phosphate cytidylyltransferase (Q824I4; by sequence model)
- Chlamydia felis (strain Fe/C-56) (Chlamydophila felis): ispD, 2-C-methyl-D-erythritol 4-phosphate cytidylyltransferase (Q253C1; by sequence model)
- Chlamydia muridarum (strain MoPn / Nigg): ispD, 2-C-methyl-D-erythritol 4-phosphate cytidylyltransferase (Q9PJT1; by sequence model)
- Chlamydia pneumoniae (Chlamydophila pneumoniae): ispD, 2-C-methyl-D-erythritol 4-phosphate cytidylyltransferase (Q9Z7X5)
- Chlamydia trachomatis serovar A (strain ATCC VR-571B / DSM 19440 / HAR-13): ispD, 2-C-methyl-D-erythritol 4-phosphate cytidylyltransferase (Q3KLN6; by sequence model)
- Chlamydia trachomatis serovar D (strain ATCC VR-885 / DSM 19411 / UW-3/Cx): ispD, 2-C-methyl-D-erythritol 4-phosphate cytidylyltransferase (O84468; by sequence model)
- Chlamydia trachomatis serovar L2 (strain ATCC VR-902B / DSM 19102 / 434/Bu): ispD, 2-C-methyl-D-erythritol 4-phosphate cytidylyltransferase (B0B835; by sequence model)
- Chlamydia trachomatis serovar L2b (strain UCH-1/proctitis): ispD, 2-C-methyl-D-erythritol 4-phosphate cytidylyltransferase (B0BCA0; by sequence model)
- Chlorobaculum parvum (strain DSM 263 / NCIMB 8327) (Chlorobium vibrioforme subsp. thiosulfatophilum): ispD, 2-C-methyl-D-erythritol 4-phosphate cytidylyltransferase (B3QP85; by sequence model)
- Chlorobaculum tepidum (strain ATCC 49652 / DSM 12025 / NBRC 103806 / TLS) (Chlorobium tepidum): ispD, 2-C-methyl-D-erythritol 4-phosphate cytidylyltransferase (Q8KCU3; by sequence model)
- Chlorobium chlorochromatii (strain CaD3): ispD, 2-C-methyl-D-erythritol 4-phosphate cytidylyltransferase (Q3AS33; by sequence model)
- Chlorobium luteolum (strain DSM 273 / BCRC 81028 / 2530) (Pelodictyon luteolum): ispD, 2-C-methyl-D-erythritol 4-phosphate cytidylyltransferase (Q3B3A7; by sequence model)
- Chlorobium phaeobacteroides (strain BS1): ispD, 2-C-methyl-D-erythritol 4-phosphate cytidylyltransferase (B3EQ34; by sequence model)
- Chlorobium phaeovibrioides (strain DSM 265 / 1930) (Prosthecochloris vibrioformis (strain DSM 265)): ispD, 2-C-methyl-D-erythritol 4-phosphate cytidylyltransferase (A4SF04; by sequence model)
- Chloroherpeton thalassium (strain ATCC 35110 / GB-78): ispD, 2-C-methyl-D-erythritol 4-phosphate cytidylyltransferase (B3QXK8; by sequence model)
- Chromobacterium violaceum (strain ATCC 12472 / DSM 30191 / JCM 1249 / CCUG 213 / NBRC 12614 / NCIMB 9131 / NCTC 9757 / MK): ispD, 2-C-methyl-D-erythritol 4-phosphate cytidylyltransferase (Q7NYL6; by sequence model)
- Chromohalobacter israelensis (strain ATCC BAA-138 / DSM 3043 / CIP 106854 / NCIMB 13768 / 1H11) (Chromohalobacter salexigens): ispD, 2-C-methyl-D-erythritol 4-phosphate cytidylyltransferase (Q1QU73; by sequence model)
- Citrobacter koseri (strain ATCC BAA-895 / CDC 4225-83 / SGSC4696): ispD, 2-C-methyl-D-erythritol 4-phosphate cytidylyltransferase (A8ANW1; by sequence model)
- Clavibacter michiganensis subsp. michiganensis (strain NCPPB 382): ispDF, Bifunctional enzyme IspD/IspF (A5CTY4; by sequence model)
- Clostridioides difficile (strain 630) (Peptoclostridium difficile): ispD, 2-C-methyl-D-erythritol 4-phosphate cytidylyltransferase (Q18CD1; by sequence model)
- Clostridium acetobutylicum (strain ATCC 824 / DSM 792 / JCM 1419 / IAM 19013 / LMG 5710 / NBRC 13948 / NRRL B-527 / VKM B-1787 / 2291 / W): ispD, 2-C-methyl-D-erythritol 4-phosphate cytidylyltransferase (Q97EC9; by sequence model)
- Clostridium beijerinckii (strain ATCC 51743 / NCIMB 8052) (Clostridium acetobutylicum): ispD, 2-C-methyl-D-erythritol 4-phosphate cytidylyltransferase (A6LPN9; by sequence model)
- Clostridium botulinum (strain 657 / Type Ba4): ispD, 2-C-methyl-D-erythritol 4-phosphate cytidylyltransferase (C3KVS6; by sequence model)
- Clostridium botulinum (strain ATCC 19397 / Type A): ispD, 2-C-methyl-D-erythritol 4-phosphate cytidylyltransferase (A7FZ94; by sequence model)
- Clostridium botulinum (strain Eklund 17B / Type B): ispD, 2-C-methyl-D-erythritol 4-phosphate cytidylyltransferase (B2TIF4; by sequence model)
- Clostridium botulinum (strain Hall / ATCC 3502 / NCTC 13319 / Type A): ispD, 2-C-methyl-D-erythritol 4-phosphate cytidylyltransferase (A5I7N1; by sequence model)
- Clostridium botulinum (strain Kyoto / Type A2): ispD, 2-C-methyl-D-erythritol 4-phosphate cytidylyltransferase (C1FMX6; by sequence model)
- Clostridium botulinum (strain Langeland / NCTC 10281 / Type F): ispD, 2-C-methyl-D-erythritol 4-phosphate cytidylyltransferase (A7GJ99; by sequence model)
- Clostridium botulinum (strain Loch Maree / Type A3): ispD, 2-C-methyl-D-erythritol 4-phosphate cytidylyltransferase (B1KTA8; by sequence model)
- Clostridium botulinum (strain Okra / Type B1): ispD, 2-C-methyl-D-erythritol 4-phosphate cytidylyltransferase (B1IGH9; by sequence model)
- Clostridium kluyveri (strain ATCC 8527 / DSM 555 / NBRC 12016 / NCIMB 10680 / K1): ispD, 2-C-methyl-D-erythritol 4-phosphate cytidylyltransferase (A5N4M5; by sequence model)
- Clostridium kluyveri (strain NBRC 12016): ispD, 2-C-methyl-D-erythritol 4-phosphate cytidylyltransferase (B9DY87; by sequence model)
- Clostridium novyi (strain NT): ispD, 2-C-methyl-D-erythritol 4-phosphate cytidylyltransferase (A0PXS4; by sequence model)
- Clostridium perfringens (strain 13 / Type A): ispD, 2-C-methyl-D-erythritol 4-phosphate cytidylyltransferase (Q8XHQ3; by sequence model)
- Clostridium perfringens (strain ATCC 13124 / DSM 756 / JCM 1290 / NCIMB 6125 / NCTC 8237 / Type A): ispD, 2-C-methyl-D-erythritol 4-phosphate cytidylyltransferase (Q0TMM2; by sequence model)
- Clostridium perfringens (strain SM101 / Type A): ispD, 2-C-methyl-D-erythritol 4-phosphate cytidylyltransferase (Q0SQB9; by sequence model)
- Clostridium tetani (strain Massachusetts / E88): ispD, 2-C-methyl-D-erythritol 4-phosphate cytidylyltransferase (Q890M1; by sequence model)
- Colwellia psychrerythraea (strain 34H / ATCC BAA-681) (Vibrio psychroerythus): ispD, 2-C-methyl-D-erythritol 4-phosphate cytidylyltransferase (Q487E9; by sequence model)
- Corynebacterium diphtheriae (strain ATCC 700971 / NCTC 13129 / Biotype gravis): ispD, 2-C-methyl-D-erythritol 4-phosphate cytidylyltransferase (Q6NFC1; by sequence model)
- Corynebacterium efficiens (strain DSM 44549 / YS-314 / AJ 12310 / JCM 11189 / NBRC 100395): ispD, 2-C-methyl-D-erythritol 4-phosphate cytidylyltransferase (Q8FMI3; by sequence model)
- Corynebacterium glutamicum (strain ATCC 13032 / DSM 20300 / JCM 1318 / BCRC 11384 / CCUG 27702 / LMG 3730 / NBRC 12168 / NCIMB 10025 / NRRL B-2784 / 534): ispD, 2-C-methyl-D-erythritol 4-phosphate cytidylyltransferase (Q8NMB8; by sequence model)
- Corynebacterium glutamicum (strain R): ispD, 2-C-methyl-D-erythritol 4-phosphate cytidylyltransferase (A4QH60; by sequence model)
- Corynebacterium jeikeium (strain K411): ispD, 2-C-methyl-D-erythritol 4-phosphate cytidylyltransferase (Q4JXJ7; by sequence model)
- Crocosphaera subtropica (strain ATCC 51142 / BH68) (Cyanothece sp. (strain ATCC 51142)): ispD, 2-C-methyl-D-erythritol 4-phosphate cytidylyltransferase (B1WSY4; by sequence model)
- Cronobacter sakazakii (strain ATCC BAA-894) (Enterobacter sakazakii): ispD, 2-C-methyl-D-erythritol 4-phosphate cytidylyltransferase (A7MJ57; by sequence model)
- Cupriavidus pinatubonensis (strain JMP 134 / LMG 1197) (Cupriavidus necator (strain JMP 134)): ispD, 2-C-methyl-D-erythritol 4-phosphate cytidylyltransferase (Q472F2; by sequence model)
- Cutibacterium acnes (strain DSM 16379 / KPA171202) (Propionibacterium acnes): ispD, 2-C-methyl-D-erythritol 4-phosphate cytidylyltransferase (Q6AAV8; by sequence model)
- Dechloromonas aromatica (strain RCB): ispD, 2-C-methyl-D-erythritol 4-phosphate cytidylyltransferase (Q47EL2; by sequence model)
- Dehalococcoides mccartyi (strain ATCC BAA-2100 / JCM 16839 / KCTC 5957 / BAV1): ispD, 2-C-methyl-D-erythritol 4-phosphate cytidylyltransferase (A5FP88; by sequence model)
- Dehalococcoides mccartyi (strain ATCC BAA-2266 / KCTC 15142 / 195) (Dehalococcoides ethenogenes (strain 195)): ispD, 2-C-methyl-D-erythritol 4-phosphate cytidylyltransferase (Q3ZAD7; by sequence model)
- Dehalococcoides mccartyi (strain CBDB1): ispD, 2-C-methyl-D-erythritol 4-phosphate cytidylyltransferase (Q3ZWE1; by sequence model)
- Deinococcus geothermalis (strain DSM 11300 / CIP 105573 / AG-3a): ispD, 2-C-methyl-D-erythritol 4-phosphate cytidylyltransferase (Q1J200; by sequence model)
- Deinococcus radiodurans (strain ATCC 13939 / DSM 20539 / JCM 16871 / CCUG 27074 / LMG 4051 / NBRC 15346 / NCIMB 9279 / VKM B-1422 / R1): ispD, 2-C-methyl-D-erythritol 4-phosphate cytidylyltransferase (Q9RR90; by sequence model)
- Desulforamulus reducens (strain ATCC BAA-1160 / DSM 100696 / MI-1) (Desulfotomaculum reducens): ispD, 2-C-methyl-D-erythritol 4-phosphate cytidylyltransferase (A4J0Y3; by sequence model)
- Desulforudis audaxviator (strain MP104C): ispDF, Bifunctional enzyme IspD/IspF (B1I0S9; by sequence model)
- Desulfotalea psychrophila (strain LSv54 / DSM 12343): ispDF, Bifunctional enzyme IspD/IspF (Q6ARN9; by sequence model)
- Dictyoglomus thermophilum (strain ATCC 35947 / DSM 3960 / H-6-12): ispD, 2-C-methyl-D-erythritol 4-phosphate cytidylyltransferase (B5YF77; by sequence model)
- Dinoroseobacter shibae (strain DSM 16493 / NCIMB 14021 / DFL 12): ispDF, Bifunctional enzyme IspD/IspF (A8LKV5; by sequence model)
- Ectopseudomonas mendocina (strain ymp) (Pseudomonas mendocina): ispD, 2-C-methyl-D-erythritol 4-phosphate cytidylyltransferase (A4XWR9; by sequence model)
- Ehrlichia sennetsu (strain ATCC VR-367 / Miyayama) (Neorickettsia sennetsu): ispD, 2-C-methyl-D-erythritol 4-phosphate cytidylyltransferase (Q2GEM3; by sequence model)
- Endomicrobium trichonymphae: ispD, 2-C-methyl-D-erythritol 4-phosphate cytidylyltransferase (B1GYT4; by sequence model)
- Enterobacter sp. (strain 638): ispD, 2-C-methyl-D-erythritol 4-phosphate cytidylyltransferase (A4WDV2; by sequence model)
- Erythrobacter litoralis (strain HTCC2594): ispDF, Bifunctional enzyme IspD/IspF (Q2NAE1; by sequence model)
- Escherichia coli (strain 55989 / EAEC): ispD, 2-C-methyl-D-erythritol 4-phosphate cytidylyltransferase (B7LEG5; by sequence model)
- Escherichia coli (strain ATCC 8739 / DSM 1576 / NBRC 3972 / NCIMB 8545 / WDCM 00012 / Crooks): ispD, 2-C-methyl-D-erythritol 4-phosphate cytidylyltransferase (B1IUT2; by sequence model)
- Escherichia coli (strain K12 / DH10B): ispD, 2-C-methyl-D-erythritol 4-phosphate cytidylyltransferase (B1XCS3; by sequence model)
- Escherichia coli (strain K12 / MC4100 / BW2952): ispD, 2-C-methyl-D-erythritol 4-phosphate cytidylyltransferase (C4ZZQ1; by sequence model)
- Escherichia coli (strain K12): ispD, 2-C-methyl-D-erythritol 4-phosphate cytidylyltransferase (Q46893)
- Escherichia coli (strain SE11): ispD, 2-C-methyl-D-erythritol 4-phosphate cytidylyltransferase (B6I6D7; by sequence model)
- Escherichia coli (strain SMS-3-5 / SECEC): ispD, 2-C-methyl-D-erythritol 4-phosphate cytidylyltransferase (B1LQ67; by sequence model)
- Escherichia coli (strain UTI89 / UPEC): ispD, 2-C-methyl-D-erythritol 4-phosphate cytidylyltransferase (Q1R7U4; by sequence model)
- Escherichia coli O127:H6 (strain E2348/69 / EPEC): ispD, 2-C-methyl-D-erythritol 4-phosphate cytidylyltransferase (B7UHG6; by sequence model)
- Escherichia coli O139:H28 (strain E24377A / ETEC): ispD, 2-C-methyl-D-erythritol 4-phosphate cytidylyltransferase (A7ZQJ1; by sequence model)
- Escherichia coli O157:H7: ispD, 2-C-methyl-D-erythritol 4-phosphate cytidylyltransferase (Q8X7Y4; by sequence model)
- Escherichia coli O157:H7 (strain EC4115 / EHEC): ispD, 2-C-methyl-D-erythritol 4-phosphate cytidylyltransferase (B5Z3A9; by sequence model)
- Escherichia coli O17:K52:H18 (strain UMN026 / ExPEC): ispD, 2-C-methyl-D-erythritol 4-phosphate cytidylyltransferase (B7N6X7; by sequence model)
- Escherichia coli O1:K1 / APEC: ispD, 2-C-methyl-D-erythritol 4-phosphate cytidylyltransferase (A1AEU1; by sequence model)
- Escherichia coli O45:K1 (strain S88 / ExPEC): ispD, 2-C-methyl-D-erythritol 4-phosphate cytidylyltransferase (B7MKM1; by sequence model)
- Escherichia coli O6:H1 (strain CFT073 / ATCC 700928 / UPEC): ispD, 2-C-methyl-D-erythritol 4-phosphate cytidylyltransferase (Q8FEJ5; by sequence model)
- Escherichia coli O6:K15:H31 (strain 536 / UPEC): ispD, 2-C-methyl-D-erythritol 4-phosphate cytidylyltransferase (Q0TEB1; by sequence model)
- Escherichia coli O7:K1 (strain IAI39 / ExPEC): ispD, 2-C-methyl-D-erythritol 4-phosphate cytidylyltransferase (B7NT91; by sequence model)
- Escherichia coli O8 (strain IAI1): ispD, 2-C-methyl-D-erythritol 4-phosphate cytidylyltransferase (B7LXF9; by sequence model)
- Escherichia coli O81 (strain ED1a): ispD, 2-C-methyl-D-erythritol 4-phosphate cytidylyltransferase (B7MYQ2; by sequence model)
- Escherichia coli O9:H4 (strain HS): ispD, 2-C-methyl-D-erythritol 4-phosphate cytidylyltransferase (A8A3M6; by sequence model)
- Escherichia fergusonii (strain ATCC 35469 / DSM 13698 / CCUG 18766 / IAM 14443 / JCM 21226 / LMG 7866 / NBRC 102419 / NCTC 12128 / CDC 0568-73): ispD, 2-C-methyl-D-erythritol 4-phosphate cytidylyltransferase (B7LWK8; by sequence model)
- Frankia casuarinae (strain DSM 45818 / CECT 9043 / HFP020203 / CcI3): ispD, 2-C-methyl-D-erythritol 4-phosphate cytidylyltransferase (Q2J542; by sequence model)
- Fusobacterium nucleatum subsp. nucleatum (strain ATCC 25586 / DSM 15643 / BCRC 10681 / CIP 101130 / JCM 8532 / KCTC 2640 / LMG 13131 / VPI 4355): ispD, 2-C-methyl-D-erythritol 4-phosphate cytidylyltransferase (Q8R6H2; by sequence model)
- Geobacillus kaustophilus (strain HTA426): ispD, 2-C-methyl-D-erythritol 4-phosphate cytidylyltransferase (Q5L433; by sequence model)
- Geobacillus thermodenitrificans (strain NG80-2): ispD, 2-C-methyl-D-erythritol 4-phosphate cytidylyltransferase (A4IJG4; by sequence model)
- Geobacter metallireducens (strain ATCC 53774 / DSM 7210 / GS-15): ispD, 2-C-methyl-D-erythritol 4-phosphate cytidylyltransferase (Q39ZL5; by sequence model)
- Geobacter sulfurreducens (strain ATCC 51573 / DSM 12127 / PCA): ispD, 2-C-methyl-D-erythritol 4-phosphate cytidylyltransferase (Q746Z9; by sequence model)
- Geotalea uraniireducens (strain Rf4) (Geobacter uraniireducens): ispD, 2-C-methyl-D-erythritol 4-phosphate cytidylyltransferase (A5G938; by sequence model)
- Gillisella ampelina (strain ATCC BAA-846 / DSM 112012 / S4) (Agrobacterium vitis): ispDF, Bifunctional enzyme IspD/IspF (B9JW91; by sequence model)
- Gloeobacter violaceus (strain ATCC 29082 / PCC 7421): ispD, 2-C-methyl-D-erythritol 4-phosphate cytidylyltransferase (Q7NGU6; by sequence model)
- Gluconobacter oxydans (strain 621H) (Gluconobacter suboxydans): ispDF, Bifunctional enzyme IspD/IspF (Q5FQD6; by sequence model)
- Granulibacter bethesdensis (strain ATCC BAA-1260 / CGDNIH1): ispDF, Bifunctional enzyme IspD/IspF (Q0BTD5; by sequence model)
- Haemophilus ducreyi (strain 35000HP / ATCC 700724): ispD, 2-C-methyl-D-erythritol 4-phosphate cytidylyltransferase (Q7VLT5; by sequence model)
- Haemophilus influenzae (strain 86-028NP): ispD, 2-C-methyl-D-erythritol 4-phosphate cytidylyltransferase (Q4QMP4; by sequence model)
- Haemophilus influenzae (strain ATCC 51907 / DSM 11121 / KW20 / Rd): ispD, 2-C-methyl-D-erythritol 4-phosphate cytidylyltransferase (O05029)
- Haemophilus influenzae (strain PittEE): ispD, 2-C-methyl-D-erythritol 4-phosphate cytidylyltransferase (A5UE59; by sequence model)
- Haemophilus influenzae (strain PittGG): ispD, 2-C-methyl-D-erythritol 4-phosphate cytidylyltransferase (A5UHG1; by sequence model)
- Hahella chejuensis (strain KCTC 2396): ispD, 2-C-methyl-D-erythritol 4-phosphate cytidylyltransferase (Q2SKW7; by sequence model)
- Halalkalibacterium halodurans (strain ATCC BAA-125 / DSM 18197 / FERM 7344 / JCM 9153 / C-125) (Bacillus halodurans): ispD, 2-C-methyl-D-erythritol 4-phosphate cytidylyltransferase (Q9KGF8; by sequence model)
- Halorhodospira halophila (strain DSM 244 / SL1) (Ectothiorhodospira halophila (strain DSM 244 / SL1)): ispD, 2-C-methyl-D-erythritol 4-phosphate cytidylyltransferase (A1WWZ0; by sequence model)
- Helicobacter acinonychis (strain Sheeba): ispDF, Bifunctional enzyme IspD/IspF (Q17WU1; by sequence model)
- Helicobacter hepaticus (strain ATCC 51449 / 3B1): ispDF, Bifunctional enzyme IspD/IspF (Q7VFU3; by sequence model)
- Helicobacter pylori (strain ATCC 700392 / 26695) (Campylobacter pylori): ispDF, Bifunctional enzyme IspD/IspF (O25664; by sequence model)
- Helicobacter pylori (strain DSM 105292 / G27): ispDF, Bifunctional enzyme IspD/IspF (B5Z6H4; by sequence model)
- Helicobacter pylori (strain HPAG1): ispDF, Bifunctional enzyme IspD/IspF (Q1CU78; by sequence model)
- Helicobacter pylori (strain J99 / ATCC 700824) (Campylobacter pylori J99): ispDF, Bifunctional enzyme IspD/IspF (Q9ZM19; by sequence model)
- Helicobacter pylori (strain P12): ispDF, Bifunctional enzyme IspD/IspF (B6JL03; by sequence model)
- Helicobacter pylori (strain Shi470): ispDF, Bifunctional enzyme IspD/IspF (B2USR1; by sequence model)
- Hyphomonas neptunium (strain ATCC 15444): ispDF, Bifunctional enzyme IspD/IspF (Q0C0N0; by sequence model)
- Idiomarina loihiensis (strain ATCC BAA-735 / DSM 15497 / L2-TR): ispD, 2-C-methyl-D-erythritol 4-phosphate cytidylyltransferase (Q5QUC3; by sequence model)
- Jannaschia sp. (strain CCS1): ispDF, Bifunctional enzyme IspD/IspF (Q28Q60; by sequence model)
- Klebsiella pneumoniae subsp. pneumoniae (strain ATCC 700721 / MGH 78578): ispD, 2-C-methyl-D-erythritol 4-phosphate cytidylyltransferase (A6TD39; by sequence model)
